# hsa-miR-302d-3p

Organism: Mus musculus
Source: miRTarBase
Content: experimentally tested microRNA to target interactions; genes are those of the organism named

Weak evidence from HITS-CLIP聽, PMID 24038734 (1):
Map1b
